MNXR178200: R143-RXN.c

Reaction: D-gluconate + PD03585 = MONOMER-55
Not balanced or not checked.

The same reaction in each source database:
- ModelSEED rxn28131 (R143-RXN.c): GLCN + PD03585 = MONOMER-55
